Curated chemical-gene interactions, Comparative Toxicogenomics Database
Organism: Mus musculus

Interactions in context:
- the compound inhibits the reaction [Acetaminophen results in decreased activity of CAT protein] (PMID 37458150)
- the compound inhibits the reaction [Acetaminophen results in increased expression of GPT protein] (PMID 37458150)
- the compound inhibits the reaction [Acetaminophen results in decreased activity of GSR protein] (PMID 37458150)
- the compound inhibits the reaction [Acetaminophen results in increased expression of IKBKB mRNA] (PMID 37458150)
- the compound inhibits the reaction [Acetaminophen results in increased expression of IL1B protein] (PMID 37458150)
- the compound inhibits the reaction [[Alendronate co-treated with Lipopolysaccharides] results in increased expression of IL1B protein] (PMID 20304105)
- the compound inhibits the reaction [Acetaminophen results in increased expression of IL6 mRNA] (PMID 37458150)
- the compound inhibits the reaction [Acetaminophen results in increased expression of TNF protein] (PMID 37458150)

Effects on cell and tissue processes:
- the compound inhibits the reaction [[Acetaminophen affects glutathione metabolic process] which results in decreased abundance of Glutathione], in Liver (PMID 37458150)
- the compound inhibits the reaction [Acetaminophen results in decreased glutathione peroxidase activity], in Liver (PMID 37458150)
- the compound inhibits the reaction [Acetaminophen results in decreased glutathione transferase activity], in Liver (PMID 37458150)
- the compound inhibits the reaction [[Acetaminophen results in increased lipid oxidation] which results in increased abundance of Malondialdehyde], in Liver (PMID 37458150)
- the compound inhibits the reaction [Acetaminophen results in increased necrotic cell death], in Liver (PMID 37458150)
- the compound results in increased negative regulation of cell population proliferation, in Melanocytes, Cell Line, Tumor (PMID 9164984)
- the compound inhibits the reaction [Lovastatin results in increased negative regulation of fat cell differentiation], in 3T3-L1 Cells (PMID 8773465)
- the compound inhibits the reaction [[Alendronate co-treated with Lipopolysaccharides] results in increased positive regulation of nitric oxide biosynthetic process], in RAW 264.7 Cells (PMID 20304105)
- the compound inhibits the reaction [Acetaminophen results in decreased superoxide dismutase activity], in Liver (PMID 37458150)

Compound: Farnesol (MeSH D005204)
